Relations of Homo sapiens TRAM1 in Comparative Toxicogenomics Database, through Pathway Commons
Gene-to-gene relations here were derived automatically, often by joining two papers through a shared chemical. They need not mean that one gene acts on the other.

TRAM1 has its state changed by CXCL8 [PMID 25435355, 28238931]; HSPA1A [PMID 25435355, 31730894].
TRAM1 is affected by 17beta-hydroxy-5alpha-androstan-3-one [PMID 29581250]; 2-methylcholine [PMID 21179406]; CGP 52608 [PMID 28238834]; FR900359 [PMID 37730182]; N-methyl-N'-nitro-N-nitrosoguanidine [PMID 12634122]; acrolein [PMID 32699268]; aflatoxin B1 [PMID 27153756]; alpha-pinene [PMID 32699268]; aristolochic acid A [PMID 33212167]; benzo[a]pyrene [PMID 25435355, 27901495]; benzo[a]pyrene diol epoxide I [PMID 20018196]; bicalutamide [PMID 16631469]; bisphenol A [PMID 21786754, 25181051, 30903817]; chloropicrin [PMID 26352163]; cisplatin [PMID 16061661, 27392435]; copper(II) oxide [PMID 22077320]; copper(II) sulfate [PMID 19549813]; coumarin [PMID 35688186]; cyclosporin A [PMID 20106945, 21632981, 25270620, 27989131]; dicrotophos [PMID 28302478]; doxorubicin [PMID 29803840]; ethanol [PMID 29432896]; ivermectin [PMID 32959892]; kojic acid [PMID 16595896]; methyl methanesulfonate [PMID 23649840].
TRAM1 is affected by nickel atom [PMID 25583101]; ozone [PMID 32699268]; picoxystrobin [PMID 33512557]; ribonucleotide; sodium arsenite [PMID 28595984, 33939924, 34032870]; tert-butyl hydroperoxide [PMID 15336504]; thapsigargin [PMID 22378314, 29453283]; thimerosal [PMID 27188386]; tunicamycin [PMID 22378314, 29453283]; valproic acid [PMID 29154799]; volatile organic compound [PMID 32699268]; vorinostat [PMID 27188386].
TRAM1 is in a complex with CAPRIN1; RORA.